Ferric glycerophosphate Drug Metabolism (PW132238)

Organism: Homo sapiens
Category: Metabolic

Description
Ferric glycerophosphate is a drug that is not metabolized by the human body as determined by current research and biotransformer analysis. Ferric glycerophosphate passes through the liver and is then excreted from the body mainly through the kidney.

Proteins
Solute carrier organic anion transporter family member 1B1 (SLCO1B1, Q9Y6L6)

Compounds and other labels in the diagram
Liver

References
PMID 29126136